Telomere
Atlas of Cancer Signalling Network. Organism: Homo sapiens.

Telomere Maintenance map

Interactions:
1. TERT [Cytosol] + ABL1 [Cytosol] => TERT:ABL1 [Cytosol] (association; PMID 22032831, 10837221, 1675600)
2. TERT:ABL1 [Cytosol] => TERT {phosphorylated}:ABL1 [Cytosol] (catalysed by ABL1 [Cytosol]; PMID 22032831, 10837221, 16756500)
3. TERT [Cytosol] + 2xHSP90 [Cytosol] + PTGES3 [Cytosol] => TERT:PTGES3:2xHSP90 [Cytosol] (association; PMID 10197982, 21945180, 23551398)
4. TERT:PTGES3:2xHSP90 [Cytosol] => TERT {phosphorylated at S227}:PTGES3:2xHSP90 [Cytosol] (catalysed by AKT [Cytosol]; PMID 22366458, 22032831)
5. TERT:PTGES3:2xHSP90 [Cytosol] + STUB1 [Cytosol] + HSP70 [Cytosol] => TERT:PTGES3:2xHSP90:HSP70:STUB1 [Cytosol] (association; PMID 22032831, 20959453)
6. TERT {phosphorylated at S227}:PTGES3:2xHSP90 [Cytosol] => TERT {phosphorylated at S227}:2xHSP90:PTGES3 [Nucleus] (transport)
7. TERT {phosphorylated at S227}:2xHSP90:PTGES3 [Nucleus] => TERT {phosphorylated at S227}:2xHSP90:PTGES3 [cajal body] (transport)
8. TERT {phosphorylated at S227}:2xHSP90:PTGES3 [cajal body] + NHP2:DKC1:NOP10:GAR1:TERC mRNA:WRAP53 [cajal body] => telomerase (TERT {phosphorylated at S227}:NHP2:DKC1:NOP10:GAR1:WRAP53:TERC mRNA:PTGES3:2xHSP90) [cajal body] (association; catalysed by 3xPontin [cajal body], 3xReptin [cajal body])
9. telomerase (TERT {phosphorylated at S227}:NHP2:DKC1:NOP10:GAR1:WRAP53:TERC mRNA:PTGES3:2xHSP90) [cajal body] => telomerase (TERT {phosphorylated at S227}:NHP2:DKC1:NOP10:GAR1:WRAP53:TERC mRNA:PTGES3:2xHSP90) [Nucleus] (transport)
10. telomerase (TERT {phosphorylated at S227}:NHP2:DKC1:NOP10:GAR1:WRAP53:TERC mRNA:PTGES3:2xHSP90) [Nucleus] => telomerase (TERT {phosphorylated at S227}:NHP2:DKC1:NOP10:GAR1:WRAP53:TERC mRNA:PTGES3:2xHSP90) [Nucleus] (catalysed by MKRN1 [Nucleus]; PMID 20473778)
11. telomerase (TERT {phosphorylated at S227}:NHP2:DKC1:NOP10:GAR1:WRAP53:TERC mRNA:PTGES3:2xHSP90) [Nucleus] => (degraded)
12. telomerase (TERT {phosphorylated at S227}:NHP2:DKC1:NOP10:GAR1:WRAP53:TERC mRNA:PTGES3:2xHSP90) [Nucleus] => Telomerase recruitment [Nucleus]
13. Telomerase recruitment [Nucleus] + telomerase (TERT {phosphorylated at S227}:NHP2:DKC1:NOP10:GAR1:WRAP53:TERC mRNA:PTGES3:2xHSP90) [Nucleus] => telomerase (TERT {phosphorylated at S227}:NHP2:DKC1:NOP10:GAR1:WRAP53:TERC mRNA:PTGES3:2xHSP90) [Nucleus]
14. Nucleotides [Nucleus] => Telomeric G-Strand gene [Nucleus] (requires shelterin_complex_with_uncoiled_DNA (RAP1A:2xTERF2:POT1:2xTERF1:TINF2:TPP1:Uncoiled_telomeric_DNA gene) [Nucleus]; catalysed by telomerase (TERT {phosphorylated at S227}:NHP2:DKC1:NOP10:GAR1:WRAP53:TERC mRNA:PTGES3:2xHSP90) [Nucleus])
15. Telomeric G-Strand gene [Nucleus] => Newly_synthesized_telomeric_DNA gene [Nucleus]
16. Newly_synthesized_telomeric_DNA gene [Nucleus] => Resected_telomeric_DNA gene [Nucleus] (catalysed by SNM1B [Nucleus]; inhibited by POT1 [Nucleus]; PMID 25845889)
17. Resected_telomeric_DNA gene [Nucleus] => Processed_replicated_telomeric_DNA gene [Nucleus] (catalysed by EXO1 [Nucleus], CST_complex (CTC1:STN1:TEN1) [Nucleus]; PMID 25845889)
18. Processed_replicated_telomeric_DNA gene [Nucleus] => Telomeric_DNA_t-loop gene [Nucleus] (catalysed by 2xTERF2 [Nucleus])
19. Processed_replicated_telomeric_DNA gene [Nucleus] => Telomeric_DNA_G-quadruplex gene [Nucleus]
20. Processed_replicated_telomeric_DNA gene [Nucleus] => Telomeric_DNA gene [Nucleus]
21. Telomeric_DNA_t-loop gene [Nucleus] => Telomeric_DNA gene [Nucleus]
22. RAP1A [Nucleus] + TINF2 [Nucleus] + 2xTERF2 [Nucleus] + TPP1 [Nucleus] + Telomeric_DNA gene [Nucleus] + 2xTERF1 [Nucleus] + POT1 [Nucleus] => shelterin_complex (2xTERF1:Telomeric_DNA gene:POT1:TPP1:TINF2:RAP1A:2xTERF2) [Nucleus] (association; PMID 18680434)
23. shelterin_complex (2xTERF1:Telomeric_DNA gene:POT1:TPP1:TINF2:RAP1A:2xTERF2) [Nucleus] => shelterin_complex (2xTERF1:2xTERF2:RAP1A:TPP1:POT1:Telomeric_DNA gene:TINF2) [Nucleus] (catalysed by TNKS [Nucleus], TNKS {phosphorylated} [Nucleus]; PMID 9822378, 22634377)
24. shelterin_complex (2xTERF1:Telomeric_DNA gene:POT1:TPP1:TINF2:RAP1A:2xTERF2) [Nucleus] => shelterin_complex (TINF2 {ubiquitinated}:2xTERF2:RAP1A:TPP1:POT1:Telomeric_DNA gene:2xTERF1) [Nucleus] (catalysed by SIAH2 [Nucleus]; PMID 22064479, 22634377)
25. shelterin_complex (2xTERF1:Telomeric_DNA gene:POT1:TPP1:TINF2:RAP1A:2xTERF2) [Nucleus] inhibits DNA repair [Nucleus]
26. shelterin_complex (2xTERF1:Telomeric_DNA gene:POT1:TPP1:TINF2:RAP1A:2xTERF2) [Nucleus] inhibits HR [Nucleus]
27. shelterin_complex (2xTERF1:Telomeric_DNA gene:POT1:TPP1:TINF2:RAP1A:2xTERF2) [Nucleus] => shelterin_complex_with_uncoiled_DNA (RAP1A:2xTERF2:POT1:2xTERF1:TINF2:TPP1:Uncoiled_telomeric_DNA gene) [Nucleus] (catalysed by WRN [Nucleus], BLM [Nucleus], RTEL1 [Nucleus])
28. shelterin_complex (2xTERF1:2xTERF2:RAP1A:TPP1:POT1:Telomeric_DNA gene:TINF2) [Nucleus] => 2xTERF1 [Nucleus] + shelterin_complex_without_TERF1 (TPP1:POT1:TINF2:Telomeric_DNA gene:2xTERF2:RAP1A) [Nucleus] (dissociation)
29. shelterin_complex_without_TERF1 (TPP1:POT1:TINF2:Telomeric_DNA gene:2xTERF2:RAP1A) [Nucleus] stimulates Telomerase recruitment [Nucleus]
30. 2xTERF1 [Nucleus] => 2xTERF1 {ubiquitinated} [Nucleus] (catalysed by RLIM [Nucleus], FBXO4 [Nucleus]; inhibited by TINF2 [Nucleus], GNL3L [Nucleus]; PMID 19164295, 16275645, 20159592, 22433952, 19487455)
31. 2xTERF1 {ubiquitinated} [Nucleus] => (degraded)
32. shelterin_complex (TINF2 {ubiquitinated}:2xTERF2:RAP1A:TPP1:POT1:Telomeric_DNA gene:2xTERF1) [Nucleus] => TINF2 {ubiquitinated} [Nucleus] + shelterin_complew_without_TINF2 (TPP1:POT1:2xTERF1:Telomeric_DNA gene:2xTERF2:RAP1A) [Nucleus] (dissociation; PMID 22064479, 22634377)
33. TINF2 {ubiquitinated} [Nucleus] => (degraded) (PMID 22064479)
34. Telomeric_DNA_G-quadruplex gene [Nucleus] => Telomeric_DNA gene [Nucleus]
35. TERT:PTGES3:2xHSP90:HSP70:STUB1 [Cytosol] => TERT:2xHSP90:HSP70:STUB1 [Cytosol] + PTGES3 [Cytosol] (dissociation; PMID 22032831, 20959453)
36. TERT:2xHSP90:HSP70:STUB1 [Cytosol] => TERT {ubiquitinated}:2xHSP90:HSP70:STUB1 [Cytosol] (catalysed by STUB1 [Cytosol])
37. TERT {ubiquitinated}:2xHSP90:HSP70:STUB1 [Cytosol] => (degraded)
38. TERT [Cytosol] => TERT {ubiquitinated} [Cytosol] (catalysed by MKRN1 [Cytosol]; PMID 22032831, 15805468, 20473778)
39. TERT {ubiquitinated} [Cytosol] => (degraded)
40. CBX3 [Nucleus] => shelterin_complex_without_TERF1 (TPP1:POT1:TINF2:Telomeric_DNA gene:2xTERF2:RAP1A) [Nucleus]
41. 2xTERF1 {phosphorylated at T344} [Nucleus] => 2xTERF1 {phosphorylated at T344, phosphorylated at T122} [Nucleus] (catalysed by CK2 [Nucleus]; PMID 22634377, 18347021)
42. 2xTERF1 {phosphorylated at T344, phosphorylated at T122} [Nucleus] => 2xTERF1 [Nucleus]
43. TNKS [Nucleus] + TINF2 [Nucleus] + 2xTERF1 [Nucleus] => TERF1/TINF2/TNKS (TINF2:2xTERF1:TNKS) [Nucleus] (association; PMID 15133513)
44. TERT gene [Nucleus] => TERT mRNA [Nucleus] (transcription; catalysed by NFAT [Nucleus], MAX:MYC [Nucleus], nfkb pathway [Nucleus], ETS2:MYC [Nucleus], ETV1 [Nucleus], ERα:estrogen [Nucleus], TFAP2A [Nucleus], β-catenin:KLF4 [Nucleus]; inhibited by MAX:MXD1 [Nucleus], p53 [Nucleus], WT1 [Nucleus], AP-1 (JUN:FOS) [Nucleus], cortisol [Nucleus]; Reviews about TERT transcription regulation About MYC and MXD1 regulation About estrogen regulation About NFAT regulation About ETV1 regulation: About cortisol regulation: About beta-catenin regulation:; PMID 21790308, 22381618, 18754863, 11274400, 10606235, 19846528, 14673140, 18222063, 22723415)
45. TERT mRNA [Nucleus] => TERT mRNA [Cytosol] (transport)
46. TERT mRNA [Cytosol] => TERT [Cytosol] (translation)
47. 2xTERF1 {phosphorylated at T344} [Nucleus] => 2xTERF1 {phosphorylated at S435, phosphorylated at T344} [Nucleus] (catalysed by PLK1 [Nucleus]; PMID 18625707, 22634377)
48. TNKS [Nucleus] => TNKS {phosphorylated} [Nucleus] (catalysed by PLK1 [Nucleus]; PMID 21818122, 22433952)
49. 2xTERF1 {phosphorylated at S435, phosphorylated at T344} [Nucleus] => 2xTERF1 [Nucleus]
50. MXD1 [Nucleus] + MAX [Nucleus] => MAX:MXD1 [Nucleus] (association)
51. 2xTERF1 [Nucleus] => 2xTERF1 {phosphorylated at T344} [Nucleus] (catalysed by CDK1 [Nucleus]; PMID 18625707, 22624377)
52. 2xTERF1 [Nucleus] => 2xTERF1 {phosphorylated at S367} [Nucleus] (catalysed by ATM [Nucleus]; PMID 22266654, 22634377)
53. 2xTERF1 {phosphorylated at S367} [Nucleus] => (degraded) (PMID 22266654)
54. MYC [Nucleus] + MAX [Nucleus] => MAX:MYC [Nucleus] (association)
55. TERF1 [Nucleus] => 2xTERF1 [Nucleus] (catalysed by GNL3L [Nucleus]; inhibited by GNL3 [Nucleus]; About regulation by GNL3 and GNL3L; PMID 18680434, 19487455, 22045740)
56. 2xTERF1 [Nucleus] => 2xTERF1 [Nucleus]
57. TERF2 [Nucleus] => 2xTERF2 [Nucleus] (PMID 18680434)
58. NOP10:NHP2:TERC mRNA:DKC1 [Nucleus] + GAR1 [Nucleus] => NOP10:NHP2:DKC1:TERC mRNA:GAR1 [Nucleus] (association)
59. NOP10:NHP2:DKC1:TERC mRNA:GAR1 [Nucleus] => NOP10:NHP2:DKC1:TERC mRNA:GAR1 [nucleolus] (transport)
60. NOP10:NHP2:DKC1:TERC mRNA:GAR1 [Nucleus] + WRAP53 [Nucleus] => NHP2:NOP10:TERC mRNA:DKC1:GAR1:WRAP53 [Nucleus] (association)
61. NOP10:NHP2:DKC1:TERC mRNA:GAR1 [nucleolus] => NOP10:NHP2:DKC1:TERC mRNA:GAR1 [Nucleus] (transport)
62. NHP2:NOP10:TERC mRNA:DKC1:GAR1:WRAP53 [Nucleus] => NHP2:DKC1:NOP10:GAR1:TERC mRNA:WRAP53 [cajal body] (transport)
63. POT1 [Nucleus] => Telomeric C-Strand gene [Nucleus]
64. Polymerase delta complex with PCNA (POLD1:POLD2:POLD3:POLD4:3xPCNA) [Nucleus] => Polymerase delta complex (POLD1:POLD2:POLD3:POLD4) [Nucleus] + 3xPCNA [Nucleus] (dissociation; requires Telomeric C-Strand gene [Nucleus])
65. Telomeric C-Strand gene [Nucleus] => Newly_synthesized_telomeric_DNA gene [Nucleus]
66. 3xPCNA [Nucleus] => Sliding clamp formation [Nucleus]
67. Polymerase delta complex (POLD1:POLD2:POLD3:POLD4) [Nucleus] + 3xPCNA [Nucleus] => Polymerase delta complex with PCNA (POLD1:POLD2:POLD3:POLD4:3xPCNA) [Nucleus] (association)
68. Sliding clamp formation [Nucleus] => Polymerase delta recruitment [Nucleus]
69. Polymerase delta recruitment [Nucleus] => Polymerase delta complex (POLD1:POLD2:POLD3:POLD4) [Nucleus]
70. Polymerase delta complex (POLD1:POLD2:POLD3:POLD4) [Nucleus] => ALT Pathway [Nucleus]
71. ALT Pathway [Nucleus] => Telomeric C-Strand gene [Nucleus]
72. ALT Pathway [Nucleus] => Telomeric G-Strand gene [Nucleus]
73. Nucleotides [Nucleus] => Okazaki Fragments gene [Nucleus] (catalysed by Polymerase delta complex with PCNA (POLD1:POLD2:POLD3:POLD4:3xPCNA) [Nucleus])
74. Nucleotides [Nucleus] => Single Stranded Flap (RNA primer:Okazaki Fragments gene:DNA Flap gene) [Nucleus] (catalysed by Polymerase delta complex with PCNA (POLD1:POLD2:POLD3:POLD4:3xPCNA) [Nucleus])
75. Polymerase delta complex with PCNA (POLD1:POLD2:POLD3:POLD4:3xPCNA) [Nucleus] => Polymerase delta complex with PCNA (POLD1:POLD2:POLD3:POLD4:3xPCNA) [Nucleus]
76. Okazaki Fragments gene [Nucleus] => Single Stranded Flap (RNA primer:Okazaki Fragments gene:DNA Flap gene) [Nucleus]
77. Single Stranded Flap (RNA primer:Okazaki Fragments gene:DNA Flap gene) [Nucleus] => DNA Flap gene [Nucleus] (catalysed by DNA2 [Nucleus])
78. Single Stranded Flap (RNA primer:Okazaki Fragments gene:DNA Flap gene) [Nucleus] => RNA primer [Nucleus]
79. Single Stranded Flap (RNA primer:Okazaki Fragments gene:DNA Flap gene) [Nucleus] => Telomeric C-Strand gene [Nucleus] (catalysed by LIG1 [Nucleus])
80. DNA Flap gene [Nucleus] => (degraded) (catalysed by FEN1 [Nucleus])
81. RNA primer [Nucleus] => RNA primer-DNA primer (DNA primer gene:RNA primer) [Nucleus]
82. RNA primer [Nucleus] => AMP [Nucleus] + UMP [Nucleus] + CMP [Nucleus] + GMP [Nucleus] (dissociation; catalysed by RPA homotrimer (RPA1:RPA2:RPA3) [Nucleus])
83. RNA primer-DNA primer (DNA primer gene:RNA primer) [Nucleus] => Single Stranded Flap (RNA primer:Okazaki Fragments gene:DNA Flap gene) [Nucleus]
84. dTTP [Nucleus] => Nucleotides [Nucleus]
85. Nucleotides [Nucleus] => DNA primer gene [Nucleus] (catalysed by Polymerase alpha complex (PRIM1:PRIM2:POLA1:POLA2) [Nucleus])
86. Nucleotides [Nucleus] => RNA primer [Nucleus] (catalysed by Polymerase alpha complex (PRIM1:PRIM2:POLA1:POLA2) [Nucleus])
87. Nucleotides [Nucleus] => Nucleotides [Nucleus]
88. DNA primer gene [Nucleus] => RNA primer-DNA primer (DNA primer gene:RNA primer) [Nucleus]
89. TERC gene [Nucleus] => TERC mRNA [Nucleus] (transcription; catalysed by RNA_polymerase_II (POLR2A:POLR2B:POLR2C:POLR2D:POLR2E:POLR2F:POLR2G:POLR2I:POLR2K:POLR2L:POLR2J:POLR2J2:POLR2J3:POLR2H) [Nucleus]; The human and mouse TERC gene sequences are related and display elements typical of RNA polymerase II. In addition, TERC is not polyadenylated nor oligoadenylated, being characteristic of RNA polymerase II products.; PMID 8602368, 9421511, 7544491)
90. TERC mRNA [Nucleus] => (degraded)
91. NOP10:NHP2:DKC1:NAF1 [Nucleus] + TERC mRNA [Nucleus] => TERC mRNA:NHP2:DKC1:NOP10:NAF1 [Nucleus] (association)
92. TERC mRNA:NHP2:DKC1:NOP10:NAF1 [Nucleus] => TERC mRNA:NHP2:DKC1:NOP10:NAF1 [Nucleus]
93. TERC mRNA:NHP2:DKC1:NOP10:NAF1 [Nucleus] => NOP10:NHP2:TERC mRNA:DKC1 [Nucleus] + NAF1 [Nucleus] (dissociation)
94. NHP2:NOP10:DKC1 [Nucleus] + NAF1 [Nucleus] => NOP10:NHP2:DKC1:NAF1 [Nucleus] (association)
95. SHQ1:DKC1 [Nucleus] => SHQ1 [Nucleus] + DKC1 [Nucleus] (dissociation; catalysed by R2TP_Complex_without_PIH1D1 (3xPontin:3xReptin:RPAP3) [Nucleus]; The R2TP complex, specially its Pontin and Reptin complex are needed to release SHQ1 from DKC1; PMID 22923768)
96. DKC1 [Nucleus] + NHP2:NOP10 [Nucleus] => NHP2:NOP10:DKC1 [Nucleus] (association)
97. dGTP [Nucleus] => Nucleotides [Nucleus]
98. dCTP [Nucleus] => Nucleotides [Nucleus]
99. dATP [Nucleus] => Nucleotides [Nucleus]
100. RFC Heteropentamer (RFC1:RFC2:RFC3:RFC4:RFC5) [Nucleus] => 3xPCNA [Nucleus]
101. RFC Heteropentamer (RFC1:RFC2:RFC3:RFC4:RFC5) [Nucleus] => RNA primer-DNA primer (DNA primer gene:RNA primer) [Nucleus]
102. R2TP_Complex (PH1D1:3xPontin:3xReptin:RPAP3) [Nucleus] => R2TP_Complex_without_PIH1D1 (3xPontin:3xReptin:RPAP3) [Nucleus] + PH1D1 [Nucleus] (dissociation)
103. R2TP_Complex_without_PIH1D1 (3xPontin:3xReptin:RPAP3) [Nucleus] => R2TP_Complex_without_PIH1D1 (3xPontin:3xReptin) [Nucleus] + RPAP3 [Nucleus] (dissociation)
104. R2TP_Complex_without_PIH1D1 (3xPontin:3xReptin) [Nucleus] => 3xPontin [cajal body]
105. R2TP_Complex_without_PIH1D1 (3xPontin:3xReptin) [Nucleus] => 3xReptin [cajal body]

Genes: PRIM1, PRIM2, TINF2, TERF1, TNKS, TPP1, POT1, TERF2, RAP1A, SHQ1, DKC1, NHP2, NOP10, NAF1, TERC, GAR1, WRAP53, POLR2A, POLR2B, POLR2C, POLR2D, POLR2E, POLR2F, POLR2G, POLR2I, POLR2K, POLR2L, POLR2J, POLR2J2, POLR2J3, POLR2H, TERT, HSP90AA1, PTGES3, HSPA1A, HSPA1L, STUB1, ETS2, MYC, ESR1, MAX, MXD1, JUN, FOS, CTC1, STN1, TEN1, CTNNB1, KLF4, PIH1D1, RUVBL1, RUVBL2, RPAP3, ABL1, POLA1, POLA2, RFC1, RFC2, RFC3, RFC4, RFC5, RPA1, RPA2, RPA3, POLD1, POLD2, POLD3, POLD4, PCNA, GNL3, CDK1, PLK1, CSNK2A3, CSNK2A1, CSNK2A2, CSNK2B, ATM, SIAH2, RLIM, FBXO4, DCLRE1B, EXO1, AKT1, AKT2, AKT3, MKRN1, NFATC1, NFATC2, NFATC3, NFATC4, NFAT5, ETV1, TP53, WT1, TFAP2A, WRN, BLM, RTEL1, CBX3, DNA2, FEN1, LIG1, GNL3L

Small molecules and drugs: estrogen, cortisol, dTTP, dGTP, dCTP, dATP, AMP, UMP, CMP, GMP, Nucleotides

Outcomes and processes: DNA repair, HR, nfkb pathway, Telomerase recruitment, Sliding clamp formation, Polymerase delta recruitment, ALT Pathway